GOT2 (Homo sapiens): relations recorded in HumanCyc
These relations were computed from reaction records, so a cited paper may support only one of the underlying steps.

GOT2 catalyses a step that follows the step catalysed by ABAT [PMID 754189, 1973834, 3346220, 4052435, 6930651, 7721088 and 9 more]; D2HGDH [PMID 754189, 7564244, 9537447, 15070399, 16435184, 17442055 and 3 more]; GOT1 [PMID 7460273, 17442055, 21998747, 27827456]; GOT1L1 [PMID 17442055, 21998747]; GPT [PMID 1931970, 17442055, 21998747]; GPT2 [PMID 4052435, 11863375, 17442055, 19360321, 21998747, 26902786 and 1 more]; IDH1 [PMID 754189, 1973834, 3346220, 6930651, 9866202, 15173171 and 5 more]; IDH2 [PMID 11969, 754189, 1973834, 3346220, 6930651, 8187868 and 16 more]; IDH3A [PMID 754189, 1973834, 3346220, 4336621, 6930651, 7460273 and 12 more]; IDH3B [PMID 754189, 1973834, 3346220, 4336621, 6930651, 7460273 and 12 more]; IDH3G [PMID 754189, 1973834, 3346220, 4336621, 6930651, 7460273 and 12 more]; L2HGDH [PMID 754189, 9537447, 15385440, 15548604, 16005139, 17442055 and 3 more]; PSAT1 [PMID 12633500, 17442055, 21998747].
GOT2 catalyses a step that precedes the step catalysed by ABAT [PMID 754189, 1973834, 3346220, 4052435, 6930651, 7721088 and 9 more]; ALDH18A1 [PMID 754189, 1973834, 3346220, 6930651, 7460273, 9537447 and 6 more]; CS [PMID 106132, 6930651, 7460273, 9933076, 16006620]; EARS2 [PMID 754189, 9537447, 15779907, 17442055, 20191298, 21527544 and 1 more]; EPRS1 [PMID 17442055, 21998747]; FPGS [PMID 754189, 1409616, 1973834, 3346220, 6930651, 8662720 and 8 more]; GAD1 [PMID 10673368, 17442055, 21998747]; GAD2 [PMID 10673368, 17442055, 21998747]; GCLC [PMID 9675072, 16608839, 17442055, 21998747]; GCLM [PMID 9675072, 16608839, 17442055, 21998747]; GLUL [PMID 8551033, 9359847, 17442055, 19895308, 21998747]; GOT1 [PMID 7460273, 17442055, 21998747, 27827456]; GOT1L1 [PMID 17442055, 21998747]; GPT [PMID 1931970, 17442055, 21998747]; GPT2 [PMID 4052435, 11863375, 17442055, 19360321, 21998747, 26902786 and 1 more]; NAGS [PMID 754189, 1973834, 3346220, 6930651, 7126172, 8898873 and 9 more]; PSAT1 [PMID 12633500, 17442055, 21998747]; RIMKLA [PMID 17442055, 21998747]; SLC17A6 [PMID 17442055, 21998747]; SLC17A7 [PMID 17442055, 21998747]; SLC17A8 [PMID 17442055, 21998747]; SLC3A2 [PMID 7358676, 17442055, 21998747]; SLC7A11 [PMID 7358676, 17442055, 21998747].
GOT2 controls consumption of L-aspartate(1-) [PMID 6930651, 7460273].
GOT2 controls production of oxaloacetate(2-) [PMID 7460273].